RHEA:58316: beta-D-glucosyl-(1<->1')-N-hexadecanoylsphing-4-enine + cholesterol = cholesteryl 3-beta-D-glucoside + N-hexadecanoylsphing-4-enine

Left side:
- beta-D-glucosyl-(1<->1')-N-hexadecanoylsphing-4-enine [β-D-glucosyl-N-hexadecanoylsphingosine]: CHEBI:84716; formula C40H77NO8, charge 0; SMILES CCCCCCCCCCCCC/C=C/[C@@H](O)[C@H](CO[C@@H]1O[C@H](CO)[C@@H](O)[C@H](O)[C@H]1O)NC(=O)CCCCCCCCCCCCCCC
- cholesterol: CHEBI:16113; formula C27H46O, charge 0; SMILES CC(C)CCC[C@@H](C)[C@H]1CC[C@H]2[C@@H]3CC=C4C[C@@H](O)CC[C@]4(C)[C@H]3CC[C@]12C
Right side:
- cholesteryl 3-beta-D-glucoside [cholesteryl β-D-glucoside]: CHEBI:17495; formula C33H56O6, charge 0; SMILES CC(C)CCC[C@@H](C)[C@H]1CC[C@H]2[C@@H]3CC=C4C[C@@H](O[C@@H]5O[C@H](CO)[C@@H](O)[C@H](O)[C@H]5O)CC[C@]4(C)[C@H]3CC[C@]12C
- N-hexadecanoylsphing-4-enine [N-hexadecanoylsphingosine]: CHEBI:72959; formula C34H67NO3, charge 0; SMILES CCCCCCCCCCCCC/C=C/[C@@H](O)[C@H](CO)NC(=O)CCCCCCCCCCCCCCC
Reaction SMILES (left to right): CCCCCCCCCCCCC/C=C/[C@@H](O)[C@H](CO[C@@H]1O[C@H](CO)[C@@H](O)[C@H](O)[C@H]1O)NC(=O)CCCCCCCCCCCCCCC.[H][C@@]12C/C=C3/C[C@@H](O)CC[C@]3(C)[C@@]1([H])CC[C@@]1(C)[C@@]2([H])CC[C@]1([H])[C@H](C)CCCC(C)C>>[H][C@@]12CC=C3C[C@@H](O[C@@H]4O[C@H](CO)[C@@H](O)[C@H](O)[C@H]4O)CC[C@]3(C)[C@@]1([H])CC[C@@]1(C)[C@@]2([H])CC[C@]1([H])[C@H](C)CCCC(C)C.CCCCCCCCCCCCC/C=C/[C@@H](O)[C@H](CO)NC(=O)CCCCCCCCCCCCCCC
Status: approved, chemically balanced.
Specific form of: a beta-D-glucosyl-(1<->1')-N-acylsphing-4-enine + cholesterol = cholesteryl 3-beta-D-glucoside + an N-acylsphing-4-enine (RHEA:58264); beta-D-glucosyl-(1<->1')-N-hexadecanoylsphing-4-enine + 25-substituted-cholesterol = 25-substituted-cholesteryl beta-D-glucoside + N-hexadecanoylsphing-4-enine (RHEA:58296)

Enzymes curated in Swiss-Prot (2 proteins, 2 organisms):
- Homo sapiens (Human): GBA1, Lysosomal acid glucosylceramidase (P04062; physiological direction left-to-right and right-to-left; experimental; PMID:24211208)
- Mus musculus (Mouse): Gba1, Lysosomal acid glucosylceramidase (P17439; physiological direction left-to-right and right-to-left; experimental; PMID:24211208)

Literature: PMID:24211208
